A biochemical reaction

## Equation
Hexanoyl-[acp] + NAD+ <=> trans-Hex-2-enoyl-[acp] + NADH + H+

## Compounds
- NAD+ (C00003, C21H28N7O14P2)
- NADH (C00004, C21H29N7O14P2)
- H+ (C00080, H)
- trans-Hex-2-enoyl-[acp] (C05748, C6H9OSR)
- Hexanoyl-[acp] (C05749, C6H11OSR)

## Substrate-product pairs
- NAD+ / NADH (RC00001)
- trans-Hex-2-enoyl-[acp] / Hexanoyl-[acp] (RC00052)

## Pathways
- Fatty acid biosynthesis (map00061)
- Metabolic pathways (map01100)
- Fatty acid metabolism (map01212)

## Modules
- Fatty acid biosynthesis, elongation (M00083)

This reaction is hexanoyl-[acp]:NAD+ trans-2-oxidoreductase.
KEGG reaction R04955

## Enzymes
- enoyl-[acyl-carrier-protein] reductase (NADH) (EC 1.3.1.9)
- (EC 2.3.1.-)

## Orthologs
- enoyl-[acyl-carrier protein] reductase I (fabI, K00208): Arabidopsis MOD1; E. coli fabI
- enoyl-[acyl-carrier protein] reductase / trans-2-enoyl-CoA reductase (NAD+) (fabV, ter, K00209)
- enoyl-[acyl-carrier protein] reductase II (fabK, K02371)
- fatty acid synthase, bacteria type (fas, K11533)
